Peptidoglycan biosynthesis in Pseudomonas aeruginosa UCBPP-PA14
Subsystem of Pseudomonas aeruginosa PA14 (BioModels MODEL2205090001), a genome-scale metabolic model of Pseudomonas aeruginosa UCBPP-PA14. It holds 7 reactions and 11 genes.
The model assigns no subsystems; reactions are grouped by the KEGG pathway of their KEGG reaction, so a group may be only a fragment of its pathway.

1. D-alanine-D-alanine ligase (reversible), EC 6.3.2.4
   2 D-Alanine + ATP <-> ADP + D-Alanyl-D-alanine + H+ + Phosphate  (cytosol)
   Genes: PA14_57320 or PA14_09600

2. UDP-N-acetylglucosamine 1-carboxyvinyltransferase, EC 2.5.1.7
   Phosphoenolpyruvate + UDP-N-acetyl-D-glucosamine -> Phosphate + UDP-N-acetyl-3-O-(1-carboxyvinyl)-D-glucosamine  (cytosol)
   Genes: PA14_57810

3. UDP-N-acetylenolpyruvoylglucosamine reductase, EC 1.3.1.98
   H+ + NADPH + UDP-N-acetyl-3-O-(1-carboxyvinyl)-D-glucosamine -> NADP+ + UDP-N-acetylmuramate  (cytosol)
   Genes: PA14_25550

4. UDP-N-acetylmuramoyl-L-alanine synthetase, EC 6.3.2.8
   L-Alanine + ATP + UDP-N-acetylmuramate -> ADP + H+ + Phosphate + UDP-N-acetylmuramoyl-L-alanine  (cytosol)
   Genes: PA14_57330

5. UDP-N-acetylmuramoyl-L-alanyl-D-glutamate synthetase, EC 6.3.2.9
   ATP + D-Glutamate + UDP-N-acetylmuramoyl-L-alanine -> ADP + H+ + Phosphate + UDP-N-acetylmuramoyl-L-alanyl-D-glutamate  (cytosol)
   Genes: PA14_57370

6. UDP-N-acetylglucosamine-N-acetylmuramyl-(pentapeptide)pyrophosphoryl-undecaprenol N-acetylglucosamine transferase, EC 2.4.1.227
   UDP-N-acetyl-D-glucosamine + Undecaprenyl-diphospho-N-acetylmuramoyl-L-alanyl-D-glutamyl-meso-2,6-diaminopimeloyl-D-alanyl-D-alanine -> H+ + Undecaprenyl-diphospho-N-acetylmuramoyl-(N-acetylglucosamine)-L-ala-D-glu-meso-2,6-diaminopimeloyl-D-ala-D-ala + UDP  (cytosol)
   Genes: PA14_57340

7. Peptidoglycan subunit synthesis, EC 2.4.1.129
   Undecaprenyl-diphospho-N-acetylmuramoyl-(N-acetylglucosamine)-L-ala-D-glu-meso-2,6-diaminopimeloyl-D-ala-D-ala <-> Undecaprenyl diphosphate + Peptidoglycan polymer (n subunits) (Pseudomonas aeruginosa)  (cytosol)
   Genes: PA14_12060 or PA14_35190 or PA14_57425 or PA14_62200